NGB (neuroglobin)
Signalling relations curated in SPIKE. Organism: Homo sapiens.

- Interacts with: GNAI2 (IP) [PMID 16189514]; GNAO1 (IP) [PMID 16189514]; FLOT1 (IP) [PMID 16189514]; GNAI1 (IP) [PMID 16189514]